protein N-glycosylation (Methanococcus voltae) (MetaCyc pathway; reactions matched in BKMS-react)

1. omega-saturated C55 dolichol phosphate + UDP-N-acetyl-alpha-D-glucosamine = N-acetyl-alpha-D-glucosaminyl-(C55 omega-saturated dolichyl phosphate) + UDP
   enzyme: UDP-N-acetylglucosamine-dolichyl-phosphate N-acetylglucosaminyltransferase (EC 2.4.1.153)
   note: natural substrates, polymer
   ids: MetaCyc RXN-16569
2. N-acetyl-alpha-D-glucosaminyl-(C55 omega-saturated dolichyl phosphate) + UDP-2,3-diacetamido-2,3-dideoxy-alpha-D-glucuronate = 2,3-diacetamido-2,3-dideoxy-beta-D-uronateglucosyl-(1rarr3)-N-acetyl-alpha-D-glucosaminyl-(C55 omega-saturated dolichyl phosphate) + UDP + H+
   enzyme: dolichyl N-acetyl-alpha-D-glucosaminyl phosphate 3-beta-D-2,3-diacetamido-2,3-dideoxy-beta-D-glucuronosyltransferase (EC 2.4.1.335)
   note: natural substrates, polymer
   ids: MetaCyc RXN-16570
3. GDP-2-acetamido-2-deoxy-beta-mannuronate + 2,3-diacetamido-2,3-dideoxy-beta-D-uronateglucosyl-(1rarr3)-N-acetyl-alpha-D-glucosaminyl-(C55 omega-saturated dolichyl phosphate) = 2-acetamido-2-deoxy-beta-uronatemannosyl-(beta1rarr4)-2,3-diacetamido-2,3-dideoxy-beta-D-uronateglucosyl-(1rarr3)-N-acetyl-alpha-D-glucosaminyl-(C55 omega-saturated dolichyl phosphate) + GDP + H+
   enzyme:  (EC 2.4.1)
   note: natural substrates, polymer
   ids: MetaCyc RXN-16571
4. 2-acetamido-2-deoxy-beta-uronatemannosyl-(beta1rarr4)-2,3-diacetamido-2,3-dideoxy-beta-D-uronateglucosyl-(1rarr3)-N-acetyl-alpha-D-glucosaminyl-(C55 omega-saturated dolichyl phosphate) + L-threonine = 6-(L-threonyl)-2-acetamido-2-deoxy-beta-uronatemannosyl-(1rarr4)-2,3-diacetamido-2,3-dideoxy-beta-D-uronateglucosyl-(1rarr3)-N-acetyl-alpha-D-glucosaminyl-(C55 omega-saturated dolichyl phosphate) + H2O
   enzyme: no enzyme assigned
   note: natural substrates, polymer
   ids: MetaCyc RXN-16572
5. 6-(L-threonyl)-2-acetamido-2-deoxy-beta-uronatemannosyl-(1rarr4)-2,3-diacetamido-2,3-dideoxy-beta-D-uronateglucosyl-(1rarr3)-N-acetyl-alpha-D-glucosaminyl-(C55 omega-saturated dolichyl phosphate) + [protein]-L-asparagine = omega-saturated C55 dolichol phosphate + [M. voltae protein]-L-asparagine-[trisaccharide] + H+
   enzyme: dolichyl-phosphooligosaccharide-protein glycotransferase (EC 2.4.99.21)
   note: natural substrates, polymer, protein
   ids: MetaCyc RXN-16573
6. ATP + 6-(L-threonyl)-2-acetamido-2-deoxy-beta-uronatemannosyl-(1rarr4)-2,3-diacetamido-2,3-dideoxy-beta-D-uronateglucosyl-(1rarr3)-N-acetyl-alpha-D-glucosaminyl-(C55 omega-saturated dolichyl phosphate) + H2O = ADP + phosphate + 6-(L-threonyl)-2-acetamido-2-deoxy-beta-uronatemannosyl-(1rarr4)-2,3-diacetamido-2,3-dideoxy-beta-D-uronateglucosyl-(1rarr3)-N-acetyl-alpha-D-glucosaminyl-(C55 omega-saturated dolichyl phosphate) + H+
   enzyme:  (EC 7.5.2)
   note: natural substrates, polymer
   ids: MetaCyc RXN-22112
Gene names in square brackets are Swiss-Prot proteins with that EC number.